Organism: Streptococcus pyogenes serotype M49 (strain NZ131)

Member: D-alanine--D-alanine ligase, gene ddl (Spy49_1137c), UniProt B5XM63, EC 6.3.2.4
  2 D-alanine + ATP = D-alanyl-D-alanine + ADP + phosphate + H(+) [RHEA:11224]
  Cofactors: Mg(2+), Mn(2+)
  Location: Cytoplasm
  Evidence for the pathway: by sequence model
Member: Phospho-N-acetylmuramoyl-pentapeptide-transferase, gene mraY (Spy49_1290c), UniProt B5XML0, EC 2.7.8.13
  UDP-N-acetyl-alpha-D-muramoyl-L-alanyl-gamma-D-glutamyl-L-lysyl-D-alanyl-D-alanine + di-trans,octa-cis-undecaprenyl phosphate = Mur2Ac(oyl-L-Ala-gamma-D-Glu-L-Lys-D-Ala-D-Ala)-di-trans,octa-cis-undecaprenyl diphosphate + UMP [RHEA:21920]
  Cofactors: Mg(2+)
  Location: Cell membrane; Multi-pass membrane protein
  Evidence for the pathway: by sequence model
Member: UDP-N-acetylenolpyruvoylglucosamine reductase, gene murB (Spy49_0856), UniProt B5XLF2, EC 1.3.1.98
  UDP-N-acetyl-alpha-D-muramate + NADP(+) = UDP-N-acetyl-3-O-(1-carboxyvinyl)-alpha-D-glucosamine + NADPH + H(+) [RHEA:12248]
  Cofactors: FAD
  Location: Cytoplasm
  Function: Cell wall formation.
  Evidence for the pathway: by sequence model
Member: UDP-N-acetylmuramate--L-alanine ligase, gene murC (Spy49_0287), UniProt B5XJW3, EC 6.3.2.8
  UDP-N-acetyl-alpha-D-muramate + L-alanine + ATP = UDP-N-acetyl-alpha-D-muramoyl-L-alanine + ADP + phosphate + H(+) [RHEA:23372]
  Location: Cytoplasm
  Function: Cell wall formation.
  Evidence for the pathway: by sequence model
Member: UDP-N-acetylmuramoylalanine--D-glutamate ligase, gene murD (Spy49_1177c), UniProt B5XMA3, EC 6.3.2.9
  UDP-N-acetyl-alpha-D-muramoyl-L-alanine + D-glutamate + ATP = UDP-N-acetyl-alpha-D-muramoyl-L-alanyl-D-glutamate + ADP + phosphate + H(+) [RHEA:16429]
  Location: Cytoplasm
  Function: Cell wall formation. Catalyzes the addition of glutamate to the nucleotide precursor UDP-N-acetylmuramoyl-L-alanine (UMA).
  Evidence for the pathway: by sequence model
Member: UDP-N-acetylglucosamine--N-acetylmuramyl-(pentapeptide) pyrophosphoryl-undecaprenol N-acetylglucosamine transferase, gene murG (Spy49_1176c), UniProt B5XMA2, EC 2.4.1.227
  Mur2Ac(oyl-L-Ala-gamma-D-Glu-L-Lys-D-Ala-D-Ala)-di-trans,octa-cis-undecaprenyl diphosphate + UDP-N-acetyl-alpha-D-glucosamine = beta-D-GlcNAc-(1->4)-Mur2Ac(oyl-L-Ala-gamma-D-Glu-L-Lys-D-Ala-D-Ala)-di-trans,octa-cis-undecaprenyl diphosphate + UDP + H(+) [RHEA:23192]
  Location: Cell membrane; Peripheral membrane protein; Cytoplasmic side
  Function: Cell wall formation. Catalyzes the transfer of a GlcNAc subunit on undecaprenyl-pyrophosphoryl-MurNAc-pentapeptide (lipid intermediate I) to form undecaprenyl-pyrophosphoryl-MurNAc-(pentapeptide)GlcNAc (lipid intermediate II).
  Evidence for the pathway: by sequence model
Member: Glutamate racemase, gene murI (Spy49_0297), UniProt B5XJX3, EC 5.1.1.3
  L-glutamate = D-glutamate [RHEA:12813]
  Evidence for the pathway: by sequence model

Pathway: peptidoglycan biosynthesis (cell wall biogenesis) in Streptococcus pyogenes serotype M49 (strain NZ131).
